Organism: Shewanella piezotolerans (strain WP3 / JCM 13877)

Sub-pathway: protein N(6)-(lipoyl)lysine from octanoyl-[acyl-carrier-protein]
Step 1 of 2: Octanoyltransferase, gene lipB (swp_3928), UniProt B8CSH6, EC 2.3.1.181
  octanoyl-[ACP] + L-lysyl-[protein] = N(6)-octanoyl-L-lysyl-[protein] + holo-[ACP] + H(+) [RHEA:17665]
  Location: Cytoplasm
  Function: Catalyzes the transfer of endogenously produced octanoic acid from octanoyl-acyl-carrier-protein onto the lipoyl domains of lipoate-dependent enzymes. Lipoyl-ACP can also act as a substrate although octanoyl-ACP is likely to be the physiological substrate.
  Evidence for the pathway: by sequence model
Step 2 of 2: Lipoyl synthase, gene lipA (swp_3930), UniProt B8CSH7, EC 2.8.1.8
  [[Fe-S] cluster scaffold protein carrying a second [4Fe-4S](2+) cluster] + N(6)-octanoyl-L-lysyl-[protein] + 2 oxidized [2Fe-2S]-[ferredoxin] + 2 S-adenosyl-L-methionine + 4 H(+) = [[Fe-S] cluster scaffold protein] + N(6)-[(R)-dihydrolipoyl]-L-lysyl-[protein] + 4 Fe(3+) + 2 hydrogen sulfide + 2 5'-deoxyadenosine + 2 L-methionine + 2 reduced [2Fe-2S]-[ferredoxin] [RHEA:16585]
  Cofactors: [4Fe-4S] cluster
  Location: Cytoplasm
  Function: Catalyzes the radical-mediated insertion of two sulfur atoms into the C-6 and C-8 positions of the octanoyl moiety bound to the lipoyl domains of lipoate-dependent enzymes, thereby converting the octanoylated domains into lipoylated derivatives.
  Evidence for the pathway: by sequence model

Pathway: protein lipoylation via endogenous pathway (protein modification) in Shewanella piezotolerans (strain WP3 / JCM 13877).
